Caption: Activated neutrophils, which mediate the acute phase of innate immune responses, use the myeloperoxidase, hydrogen peroxide, chloride pathway to convert l-tyrosine to p-hydroxyphenylacetaldehyde which partitions to plasma membranes to forms Schiff bases with ɛ-amino groups. In separate studies the latter process has been shown to costimulate T-cells and amplify Th1 responses in the same way as the immunopotentiatory drug tucaresol.
Paper: Discovery of immunopotentiatory drugs: current and future strategies. J RHODES. Clin Exp Immunol. 2002 Dec;130(3):363-369. PMC1906540, F2
Pathway figure: Innate immune responses
